MNXR133780: DTDPglucose 4,6-dehydratase

Reaction: dTDP-alpha-D-glucose = dTDP-4-dehydro-6-deoxy-alpha-D-glucose + H2O
Mass and charge balanced.
EC numbers: 4.2.1.46 (dTDP-glucose 4,6-dehydratase)

The same reaction in each source database:
- BiGG TDPGDH (DTDPglucose 4,6-dehydratase): DTDP-4-dehydro-6-deoxy-D-glucose + H2O H2O = DTDPglucose
- KEGG R06513 (dTDPglucose 4,6-hydro-lyase): dTDP-glucose <=> dTDP-4-oxo-6-deoxy-D-glucose + H2O
- MetaCyc DTDPGLUCDEHYDRAT-RXN: dTDP-alpha-D-glucose => H2O + dTDP-4-dehydro-6-deoxy-alpha-D-glucopyranose
- Rhea 17221: dTDP-alpha-D-glucose = dTDP-4-dehydro-6-deoxy-alpha-D-glucose + H2O
- SABIO-RK 2648: dTDPglucose = H2O + dTDP-4-dehydro-6-deoxy-D-glucose
- SABIO-RK 8948: dTDP-D-glucose = H2O + dTDP-4-dehydro-6-deoxy-D-glucose
- ModelSEED rxn01997 (dTDPglucose 4,6-hydro-lyase; R06513; TDP-glucose oxidoreductase; dTDP-glucose 4,6-dehydratase; dTDP-glucose 4,6-hydro-lyase; dTDP-glucose 4,6-hydro-lyase (dTDP-4-dehydro-6-deoxy-D-glucose-forming); dTDPglucose 4,6-dehydratase; thymidine diphosphoglucose oxidoreductase): dTDPglucose = H2O + dTDP-4-oxo-6-deoxy-D-glucose
- ModelSEED rxn30661 (DTDPGLUCDEHYDRAT-RXN; TDP-glucose oxidoreductase; dTDP-glucose 4,6-dehydratase; dTDP-glucose 4,6-hydro-lyase; dTDP-glucose 4,6-hydro-lyase (dTDP-4-dehydro-6-deoxy-D-glucose-forming); dTDPglucose 4,6-dehydratase; dTDPglucose 4,6-hydro-lyase; reac_308; thymidine diphosphoglucose oxidoreductase): dTDPglucose = H2O + dTDP-4-oxo-6-deoxy-D-glucose
- ModelSEED rxn32607 (dTDPglucose 4,6-hydro-lyase; TDP-glucose oxidoreductase; dTDP-glucose 4,6-dehydratase; dTDP-glucose 4,6-hydro-lyase; dTDP-glucose 4,6-hydro-lyase (dTDP-4-dehydro-6-deoxy-D-glucose-forming); dTDPglucose 4,6-dehydratase; rxn899_g; thymidine diphosphoglucose oxidoreductase): dTDPglucose = H2O + dTDP-4-oxo-6-deoxy-D-glucose
- ModelSEED rxn33180 (dTDP-glucose 4,6-dehydratase; TDP-glucose oxidoreductase; dTDP-glucose 4,6-hydro-lyase; dTDP-glucose 4,6-hydro-lyase (dTDP-4-dehydro-6-deoxy-D-glucose-forming); dTDPglucose 4,6-dehydratase; dTDPglucose 4,6-hydro-lyase; rxn271_m; thymidine diphosphoglucose oxidoreductase): dTDPglucose = H2O + dTDP-4-oxo-6-deoxy-D-glucose
- ModelSEED rxn33182 (dTDP-glucose 4,6-dehydratase; TDP-glucose oxidoreductase; dTDP-glucose 4,6-hydro-lyase; dTDP-glucose 4,6-hydro-lyase (dTDP-4-dehydro-6-deoxy-D-glucose-forming); dTDPglucose 4,6-dehydratase; dTDPglucose 4,6-hydro-lyase; rxn271_p; thymidine diphosphoglucose oxidoreductase): dTDPglucose = H2O + dTDP-4-oxo-6-deoxy-D-glucose
- VMH TDPGDH: dTDP-glucose(2-) => Water + dTDP-4-dehydro-6-deoxy-alpha-D-glucose(2-)
